TP53 (tumor protein p53) (part 2 of 2)
Signalling relations curated in SPIKE. Organism: Homo sapiens.

- Downstream: TP53 activates (+) TNFRSF10C by transcription regulation [Sheikh 1999, PMID 10435597] [Meng 2000, PMID 10933923] [Ruiz de Almod?var 2004, PMID 14623878] [Riley 2008, PMID 18431400]
- Downstream: TP53 activates (+) TNFRSF10A by transcription regulation. Automated transfer [Guan 2001, PMID 11382926]
- Downstream: TP53 activates (+) TGFA by transcription regulation. Automated transfer [Riley 2008, PMID 18431400]
- Downstream: TP53 activates (+) TAP1 by transcription regulation. Automated transfer [Riley 2008, PMID 18431400]
- Downstream: TP53 inhibits (-) CK2 by physical interaction, acting on CSNK2B [Schuster 2001, PMID 11180407]
- Downstream: TP53 inhibits (-) HIF-1 by indirect, acting on HIF1A. Both enzymes used cbp/ep300 for their transactivation [Hubert 2006, PMID 16882692]
- Downstream: TP53 activates (+) miR-34 by transcription regulation, acting on MIR34A [Kumamoto 2008, PMID 18451145]
- Downstream: TP53 inhibits (-) RECQL4 by transcription regulation. By elevation of HDAC1 levels in the RECQL4 promoter [Sengupta 2005, PMID 15674334]
- Downstream: TP53 activates (+) FASLG by transcription regulation [Maecker 2000, PMID 10969818]
- Downstream: TP53 activates (+) BCL6 by transcription regulation [Margalit 2005, PMID 16249378]
- Downstream: TP53 inhibits (-) RAD51 by transcription regulation [Arias-Lopez 2005, PMID 16322760]
- Downstream: TP53 activates (+) HIC1 by transcription regulation. Automated transfer [Riley 2008, PMID 18431400]
- Downstream: TP53 inhibits (-) HSP90AB1 by transcription regulation. Automated transfer [Riley 2008, PMID 18431400]
- Downstream: TP53 inhibits (-) HSPA8 by transcription regulation. Automated transfer [Riley 2008, PMID 18431400]
- Downstream: TP53 inhibits (-) LGALS3 by transcription regulation. Automated transfer [Riley 2008, PMID 18431400]
- Downstream: TP53 activates (+) LIF by transcription regulation. Automated transfer [Riley 2008, PMID 18431400]
- Downstream: TP53 inhibits (-) MAD1L1 by transcription regulation. Automated transfer [Riley 2008, PMID 18431400]
- Downstream: TP53 activates (+) RNF144B by transcription regulation. Automated transfer [Riley 2008, PMID 18431400]
- Downstream: TP53 activates (+) IGFBP3 by transcription regulation. Automated transfer [Riley 2008, PMID 18431400]
- Downstream: TP53 activates (+) IRF5 by transcription regulation. Automated transfer [Riley 2008, PMID 18431400]
- Downstream: TP53 activates (+) KRT8 by transcription regulation. Automated transfer [Riley 2008, PMID 18431400]
- Downstream: TP53 inhibits (-) MIR499A by transcription regulation [Wang 2011, PMID 21186368]
- Downstream: TP53 inhibits (-) MIR17HG by transcription regulation [Yan 2009, PMID 19696742] [Suzuki 2011, PMID 20876186]
- Downstream: TP53 activates (+) MIR16-1. p53 directly modulates Drosha-mediated miRNA processing. [Suzuki 2011, PMID 20876186] [Suzuki 2009, PMID 19626115]
- Downstream: TP53 activates (+) MIR194-1 by transcription regulation [Suzuki 2011, PMID 20876186] [Pichiorri 2010, PMID 20951946]
- Downstream: TP53 activates (+) MIR215 by transcription regulation [Pichiorri 2010, PMID 20951946] [Suzuki 2011, PMID 20876186]
- Downstream: TP53 activates (+) MIR194-2 by transcription regulation [Suzuki 2011, PMID 20876186] [Pichiorri 2010, PMID 20951946]
- Downstream: TP53 activates (+) MIR143. p53 directly modulates Drosha-mediated miRNA processing. [Suzuki 2011, PMID 20876186] [Suzuki 2009, PMID 19626115]
- Downstream: TP53 activates (+) MIR145. p53 directly modulates Drosha-mediated miRNA processing. [Suzuki 2011, PMID 20876186] [Suzuki 2009, PMID 19626115]
- Downstream: TP53 regulates (effect not stated) CDKN1A by transcription regulation. Extracted automatically from Kegg XML filespath:hsa04110
- Downstream: TP53 regulates (effect not stated) YWHAG by transcription regulation. Extracted automatically from Kegg XML filespath:hsa04110
- Downstream: TP53 inhibits (-) MCL1 by transcription regulation [Pietrzak 2008, PMID 18208354]
- Downstream: TP53 activates (+) SIAH1 by transcription regulation. Extracted automatically from Kegg XML filespath:hsa04310 [Iwai 2004, PMID 15326481]
- Downstream: TP53 activates (+) MIR192 by transcription regulation [Pichiorri 2010, PMID 20951946] [Suzuki 2011, PMID 20876186]
- Downstream: TP53 inhibits (-) the regulation of CDC25C by NF-Y by transcription regulation, acting on NFYB [Imbriano 2005, PMID 15831478]
- Downstream: TP53 inhibits (-) the regulation of CDK1 by NF-Y by physical interaction, acting on NFYB [Manni I 2000, PMID 11096075]
- Downstream: TP53 inhibits (-) the regulation of CCNB2 by NF-Y by transcription regulation, acting on NFYA [Imbriano 2005, PMID 15831478]
- Downstream: TP53 activates (+) GTSE1 by transcription regulation [Monte 2000, PMID 10974554] [Monte 2003, PMID 12750368]
- Downstream: TP53 activates (+) MLH1 by transcription regulation [Chen 2005, PMID 15781865]
- Downstream: TP53 activates (+) PMS2 by transcription regulation. Automated transfer [Riley 2008, PMID 18431400]
- Downstream: TP53 inhibits (-) the regulation of Damage processing by POLK, acting on POLK [Avkin 2006, PMID 16678112]
- Downstream: TP53 activates (+) EP300 by physical interaction [Rubbi 2003, PMID 12574133]
- Downstream: TP53 activates (+) TP53AIP1 by transcription regulation [Oda 2000, PMID 11030628]
- Downstream: TP53 inhibits (-) CDC20 by transcription regulation [Banerjee 2009, PMID 19273532]
- Downstream: TP53 activates (+) MDM2 by transcription regulation [Wu 1997, PMID 9260156] [Harris 2005, PMID 15838523] [Hunziker 2010, PMID 20624280] [Kaku 2001, PMID 11328884]
- Downstream: TP53 activates (+) CDKN1A by transcription regulation [Lohr 2003, PMID 12748190] [Barsotti 2009, PMID 19749794] [Xia 2011, PMID 21163364]
- Downstream: TP53 activates (+) APAF1 by transcription regulation [Moroni 2001, PMID 11389439] [Robles 2001, PMID 11559530] [Kannan 2001, PMID 11423996]
- Downstream: TP53 activates (+) BAX by transcription regulation [Miyashita 1995, PMID 7834749]
- Downstream: TP53 activates (+) GADD45A by transcription regulation [Zhan 2005, PMID 15603758] [Jin 2003, PMID 14627995] [Schumm 2006, PMID 16990795]
- Downstream: TP53 activates (+) MSH2 by transcription regulation [Xinarianos G 2002, PMID 12209975]
- Downstream: TP53 activates (+) PCNA by transcription regulation [Jackson P 1994, PMID 7915517]
- Downstream: TP53 activates (+) PADI4 by transcription regulation [Tanikawa 2009, PMID 19843866]
- Downstream: TP53 activates (+) LATS2 by transcription regulation [Aylon 2006, PMID 17015431]
- Downstream: TP53 activates (+) PCBP4 by transcription regulation [Zhu 2000, PMID 10891498]
- Downstream: TP53 activates (+) RGS16 by transcription regulation [Buckbinder 1997, PMID 9223279]
- Downstream: TP53 regulates (effect not stated) GLS2 by transcription regulation. 'These predictions included a number of genes not previously known to be p53 targets, including CD38, DENN-domain protein FLJ22457, CROT, GLS2, HERC5, ASCC3, LRMP, and CIKS/ACT1/TRAF3IP2 (Table 1). siRNA validation at an early time point (4 hours) indicates that these genes are most likely to be direct targets. ' [Barenco 2006, PMID 16584535]
- Downstream: TP53 activates (+) TP53I3 by transcription regulation. 'The p53-inducible gene 3 (PIG3) is a transcriptional target of the tumor suppressor protein p53 and is thought to play a role in apoptosis. ' [Nicholls 2004, PMID 15067011]
- Downstream: TP53 activates (+) TNFRSF10B by transcription regulation. 'DR5 (also called TRAIL receptor 2 and KILLER) is an apoptosis-inducing membrane receptor for tumor necrosis factor-related apoptosis-inducing ligand (also called TRAIL and Apo2 ligand). DR5 is a transcriptional target of p53, and its overexpression induces cell death in vitro. ' [Burns 2001, PMID 11498783]
- Downstream: TP53 activates (+) XPC by transcription regulation. 'It was recently reported that XPC is regulated by p53 in response to DNA damage, and was showen that the mRNA and protein products of XPC increased in a p53 and DNA damage-dependent manner. It was confirmed by gel shift assays and promoter?reporter assays (unpublished data) that p53 regulation of XPC occurred primarily through a p53 response element located in the promoter of the XPC gene. ' [Adimoolam 2002, PMID 12242345] [Adimoolam 2003, PMID 12967652]
- Downstream: TP53 activates (+) REV3L by transcription regulation [Krieg 2006, PMID 16980608]
- Downstream: TP53 activates (+) P4HA2 by transcription regulation [Teodoro 2006, PMID 16917063]
- Downstream: TP53 regulates (effect not stated) ASCC3 by transcription regulation [Barenco 2006, PMID 16584535]
- Downstream: TP53 activates (+) GDF15 by transcription regulation. 'GDF15, also known as PDF, MIC1, PLAB, MIC-1, NAG-1, and PTGF?, has been reported to be a p53 target gene. Although the GDF15 promoter was activated by all p53 family member proteins, it was most strongly activated by p53.' [Osada 2007, PMID 17276395]
- Downstream: TP53 inhibits (-) BIRC3 by transcription regulation. 'HIAP1/BIRC3 was identified as a p53 repressed gene in hypoxia-treated cells. The HIAP1/BIRC3 protein was shown to inhibit apoptosis by interfering with caspase activation at the apoptosome; its displacement resulted in caspase 3 activation and release from the complex.33 HIAP1/BIRC3 inhibits caspase 8-dependent TRAIL/Apo2L-induced apoptosis, linking this protein to the death receptor apoptosis pathway.34 Thus, downregulation of HIAP1/BIRC3 may contribute to p53-induced apoptosis in response to hypoxia.' [Liu 2006, PMID 16917513]
- Downstream: TP53 activates (+) ID2 by transcription regulation [Hern?ndez-Vargas 2006, PMID 16557594]
- Downstream: TP53 activates (+) TNFRSF10D by transcription regulation [Liu 2005, PMID 16230375]
- Downstream: TP53 activates (+) HRAS by transcription regulation. Automated transfer [Riley 2008, PMID 18431400]
- Downstream: TP53 activates (+) BTG2 by transcription regulation [Guardavaccaro 2000, PMID 10669755] [Rouault 1996, PMID 8944033]
- Downstream: TP53 regulates (effect not stated) HTT. Extracted automatically from Kegg XML filespath:hsa05040
- Downstream: TP53 activates (+) FBXW7 by transcription regulation [Kimura T 2003, PMID 12824889]
- Downstream: TP53 activates (+) DUSP5 by transcription regulation [Ueda K 2003, PMID 12944906]
- Downstream: TP53 activates (+) PMAIP1 by transcription regulation [Oda E 2000, PMID 10807576]
- Downstream: TP53 activates (+) DUSP1 by transcription regulation [Li M 2003, PMID 12890671]
- Downstream: TP53 activates (+) ATF3 by transcription regulation. Automated transfer [Riley 2008, PMID 18431400]
- Downstream: TP53 inhibits (-) IER3 by transcription regulation. Automated transfer [Riley 2008, PMID 18431400]
- Downstream: TP53 activates (+) RRM2B by transcription regulation [Yanamoto S 2003, PMID 12565178]
- Downstream: TP53 activates (+) TP53INP1 by transcription regulation [Cano 2009, PMID 19118006] [Tomasini R 2002, PMID 12067065]
- Downstream: TP53 activates (+) TRAF4 by transcription regulation [Sax jk 2003, PMID 12788948]
- Downstream: TP53 activates (+) BBC3 by transcription regulation [Nakano 2001, PMID 11463392] [Yu j 2003, PMID 12574499]
- Downstream: TP53 activates (+) PIDD1 by transcription regulation. Automated transfer [Lin 2000, PMID 10973264]
- Downstream: TP53 activates (+) FAS by transcription regulation [Muller M 1998, PMID 9841917]
- Downstream: TP53 activates (+) DDB2 by transcription regulation [Tan T 2002, PMID 11971958]
- Downstream: TP53 activates (+) CCNG1 by transcription regulation [Zhao 2003, PMID 12556559]
- Downstream: TP53 activates (+) MIR605 by transcription regulation [Xiao 2011, PMID 21217645]
- Downstream: TP53 activates (+) PPM1D by transcription regulation [Song 2010, PMID 20093361]
- Interacts with: COX17 (IP) [PMID 16169070, 16713569]; MDM4 (IP) [PMID 15604276, 16713569]; CK2 (IP) [PMID 15951851]; PAGR1 [PMID 19039327]; PTK2 (IP) [PMID 19857493]; MAPK10 (IP) [PMID 16713569]; BAK1 (IP) [PMID 16713569]; TOPORS (IP) [PMID 16713569, 17290218]; NFKBIA (IP) [PMID 16713569]; PRKDC (IP) [PMID 16713569]; STK4 (IP) [PMID 16713569]; ANXA3 (IP) [PMID 16169070, 16713569]; MED1 (IP) [PMID 15848166, 16713569]; STK11 (IP) [PMID 16713569]; BTBD2 (IP) [PMID 16169070, 16713569]; HDAC8 [PMID 17721440]; LAMA4 (IP) [PMID 16169070, 16713569]; PML (IP) [PMID 12915590, 16713569]; MNAT1 (IP) [PMID 16713569]; KLF4 (IP) [PMID 16713569]; DAXX (IP) [PMID 16713569]; ZNF420 (IP) [PMID 19377469]; NUCLEOLIN (IP) [PMID 16713569]; ATM (IP) [PMID 10864201, 16713569]; CDC25C (IP) [PMID 16713569]
- Interacts with: TFAP2C (IP) [PMID 16713569]; SUMO1 (IP) [PMID 16713569]; PPP2R1A (IP) [PMID 17245430]; PPP1R13L (IP) [PMID 16713569]; HSPA1A (IP) [PMID 16713569]; HIPK2 (IP) [PMID 15896780, 16713569]; DYNC1I1 (IP) [PMID 16616141]; PSMD11 (IP) [PMID 16169070, 16713569]; CCNG1 (IP) [PMID 16713569]; EEF2 (IP) [PMID 16713569]; RYBP (IP) [PMID 19098711]; MED17 (IP) [PMID 16713569]; PNP (IP) [PMID 16169070, 16713569]; PTEN (IP) [PMID 16713569]; TEP1 (IP) [PMID 16713569]; NMT1 (IP) [PMID 16530191]; SNORD12C (IP) [PMID 10618715]; ARIH2 (IP) [PMID 16169070, 16713569]; PIAS4 (IP) [PMID 16713569]; PIAS1 (IP) [PMID 16713569]; TAF1C (IP) [PMID 16713569]; SIN3A (IP) [PMID 16713569]; CABLES1 (Y2H) [PMID 17145710]; SYVN1 [PMID 17170702]; SCAMP1 (IP) [PMID 16713569]
- Interacts with: PPP1CA (IP) [PMID 15231748, 16713569]; ING1 (IP) [PMID 9440695, 16713569]; PCDHA4 (IP) [PMID 16169070, 16713569]; ESR1 (IP) [PMID 16713569]; NR4A1 (IP) [PMID 17139261]; TAF1B (IP) [PMID 16713569]; CSNK1D (IP) [PMID 16713569]; CSNK1E (IP) [PMID 16713569]; DDX5 [PMID 19626115, 20876186]; GSK3B (IP) [PMID 14744935, 16713569]; EP300 (IP) [PMID 11907332, 16713569]; FBXO11 (Y2H) [PMID 17145710]; HSPA9 (IP) [PMID 16713569, 17184779]; PTTG1 (IP) [PMID 12355087, 16713569]; BRCA2 (IP) [PMID 16713569]; ING4 (IP) [PMID 15251430, 16713569]; RASGRF1 (IP) [PMID 16753148]; CDC14A (IP) [PMID 16713569]; RAD51 (IP) [PMID 16713569]; ERCC2 (IP) [PMID 16713569]; E4F1 (IP) [PMID 16713569]; HDAC1 (Y2H) [PMID 17145710]; ABL1 (IP) [PMID 16713569]; CDK1 (IP) [PMID 16713569]; SAE1 (IP) [PMID 15327968]
- Interacts with: ING2 (IP) [PMID 16782091]; ING5 (IP) [PMID 16713569]; STX5 (IP) [PMID 16169070, 16713569]; MAP1B [PMID 18656471]; AR (Y2H) [PMID 19481544]; PSME3 (IP) [PMID 18309296]; MAPK3 (IP) [PMID 16713569]; NFYB (Y2H) [PMID 17145710]; HMGB1 (IP) [PMID 16713569]; APEX1 (IP) [PMID 16713569]; UBE2K (IP) [PMID 16713569]; CCDC106 [PMID 20159018]; HSPA1L (IP) [PMID 17184779]; RPA1 (Y2H) [PMID 17145710]; GSTM4 (IP) [PMID 16169070, 16713569]; KPNA2 (IP) [PMID 16713569]; PPP2R2A (IP) [PMID 17245430]; SNRPN (IP) [PMID 16713569]; EFEMP2 (IP) [PMID 16713569]; MDM2 (IP) [PMID 10196247, 16713569]; HMGB2 (IP) [PMID 16713569]; MT1A (IP) [PMID 16442532]; NPM1 [PMID 16376884]; YBX1 (IP) [PMID 16713569]; RRM2B (IP) [PMID 12615712, 16713569]
- Interacts with: HUWE1 (Y2H) [PMID 17145710]; SMARCB1 (IP) [PMID 11950834, 16713569]; BHLHE40 [PMID 17347673]; RBBP6 (IP) [PMID 16713569]; TP53INP1 (IP) [PMID 16713569]; CSNK2B (IP) [PMID 16713569]; S100B (IP) [PMID 16713569]; SNURF (Y2H) [PMID 16169070]; ATF3 (IP) [PMID 16169070, 16713569]; MAPK11 (Y2H) [PMID 17145710]; GNL3 (IP) [PMID 16713569]; KPNB1 (IP) [PMID 16713569]; CHEK2 [PMID 10724175]; ERCC3 (IP) [PMID 16713569]; GUSBP1 (Y2H) [PMID 16169070]; PAFAH1B3 (IP) [PMID 16169070, 16713569]; PPP2CA (IP) [PMID 16713569]; SIRT1 (IP) [PMID 16713569]; TP53BP1 (IP) [PMID 16713569, 17634560]; TP53BP2 (IP) [PMID 8875926, 16713569]; GTF2H1 (IP) [PMID 16713569, 18354501]; TFDP1 (IP) [PMID 16713569]; MTA1 (IP) [PMID 16713569]; ATR (Y2H) [PMID 17145710]; TSG101 (IP) [PMID 16713569]
- Interacts with: TADA3 (IP) [PMID 16713569]; TWIST1 [PMID 18504427]; TMSB4X (Y2H) [PMID 17145710]; IFI16 (IP) [PMID 16713569]; CDKN1A [PMID 16616141]; SMN1 (IP) [PMID 16713569]; S100A8 (IP) [PMID 16169070, 16713569]; BRCA1 (IP) [PMID 9926942, 16713569]; TK1 (IP) [PMID 16169070, 16713569]; BCL2L1 (IP) [PMID 16713569]; CCL18 (IP) [PMID 16169070, 16713569]; PLK3 (IP) [PMID 16713569]; ERH (IP) [PMID 16169070, 16713569]; CCT5 (IP) [PMID 16169070, 16713569]; HSPA5 (IP) [PMID 17184779]; WDR33 (IP) [PMID 16169070, 16713569]; HNF4A (IP) [PMID 11818510, 16713569, 16895524]; CHUK (IP) [PMID 16713569]; TOE1 (IP) [PMID 19508870]; TOP1 (IP) [PMID 16713569]; NAE1 (Y2H) [PMID 17145710]; GPS2 (IP) [PMID 16713569]; ZCCHC10 (IP) [PMID 16169070, 16713569]; HNRNPK (IP) [PMID 16360036, 18472002]; CDC14B (IP) [PMID 16713569]
- Interacts with: DLEU1 (IP) [PMID 16169070, 16713569]; MAPK8 (IP) [PMID 15580310, 16713569]; PRMT1 (IP) [PMID 16713569]; FXYD6 (IP) [PMID 16169070, 16713569]; NDN (IP) [PMID 16713569]; NAP1L1 [PMID 14966293]; TOP2B (IP) [PMID 16713569, 19377505]; RCHY1 (IP) [PMID 16713569, 17568776]; HIF1A (IP) [PMID 16713569]; PLK1 (IP) [PMID 16753148]; BRF1 (IP) [PMID 16713569]; NR3C1 (IP) [PMID 16713569]; EGR1 (IP) [PMID 14744935, 16713569]; FOXO3 [PMID 16757565]; HNRNPUL1 (IP) [PMID 15907477]; ALK (Y2H) [PMID 17145710]; MTOR (IP) [PMID 19619545]; MAPKAPK5 (Y2H) [PMID 17145710]; CEBPB (Y2H) [PMID 17145710]; KAT2B (Y2H) [PMID 17145710]; TFAP2A (IP) [PMID 16713569]; MAGEB18 (Y2H) [PMID 16189514, 17145710]; RRM2 (IP) [PMID 12615712, 16713569]; WWOX (IP) [PMID 15580310, 16713569]; CDKN2C (IP) [PMID 16169070, 16713569]
- Interacts with: CCNG2 (IP) [PMID 16713569]; BMX (Y2H) [PMID 16186805, 17145710]; XPO1 (IP) [PMID 17268548]; WT1 (IP) [PMID 16713569]; WRN (IP) [PMID 12080066, 16713569]; EIF2AK2 (IP) [PMID 16713569]; PPP2R5C (IP) [PMID 17245430]; AURKA (IP) [PMID 16713569]; PRKRA (IP) [PMID 16713569]; TAF1 (IP) [PMID 16713569]; UBC [PMID 17139261]; UBE2A (IP) [PMID 16713569]; UBE2I (IP) [PMID 15327968, 16713569]; UBE3A (IP) [PMID 16713569]; FOXA2 [PMID 15743813]; PHB1 (IP) [PMID 16713569]; NFYA (Y2H) [PMID 17145710]; CDC42 (IP) [PMID 16169070, 16713569]; RAB4A (IP) [PMID 16169070, 16713569]; ERCC6 (IP) [PMID 16713569]; ARID3A [PMID 15017387]; PARP1 (IP) [PMID 12898523, 16713569]; SMAD2 [PMID 12732139]; DVL2 (IP) [PMID 16189514, 16713569]; USP7 (IP) [PMID 11923872, 16713569]
- Interacts with: SERPINB9 (IP) [PMID 16169070, 16713569]; MPHOSPH6 (IP) [PMID 16169070, 16713569]; NMT2 (IP) [PMID 16530191]; SWI/SNF (IP) [PMID 19234488]; KAT8 (IP) [PMID 16601686]; ZHX1 (IP) [PMID 16713569]; HSPB1 (IP) [PMID 16169070, 16713569]; EIF2S2 (IP) [PMID 16169070, 16713569]; ZNF148 (IP) [PMID 16713569]; SP1 (IP) [PMID 15710382, 16713569]; MAPK9 (IP) [PMID 16713569]; SAT1 (IP) [PMID 16169070, 16713569]; ZNF24 (IP) [PMID 16169070, 16713569]; THAP8 (IP) [PMID 16169070, 16713569]; YWHAZ (IP) [PMID 16376338, 16713569]; COP1 (IP) [PMID 15103385, 16713569]; CCNA2 (IP) [PMID 16713569]; HSP90AA1 (IP) [PMID 16713569]; PIN1 (IP) [PMID 12397361, 16713569]; TP63 (IP) [PMID 16713569]; ARL3 (IP) [PMID 16169070, 16713569]; IKBKB (IP) [PMID 19883646]; BCR (IP) [PMID 16713569]; PRKCA (IP) [PMID 16713569]; STAT1 (IP) [PMID 14602726]
- Interacts with: PTGS2 (IP) [PMID 16713569]; BCKDHB [PMID 14527689]; MAD2L1BP (IP) [PMID 16169070, 16713569]; CHEK1 (IP) [PMID 16511572, 16713569]; TAF1A (IP) [PMID 16713569]; CR2 (IP) [PMID 16713569]; ELL (IP) [PMID 16713569]; HIPK1 (IP) [PMID 16713569]; THRB (IP) [PMID 16713569]; HTT (IP) [PMID 16713569]; CEBPZ (IP) [PMID 12534345, 16713569]; BLM (IP) [PMID 16713569]; TOP2A (IP) [PMID 16713569, 19377505]; TBP (IP) [PMID 9349482, 16713569]; POLA1 (IP) [PMID 16713569]; CREBBP (IP) [PMID 10196247, 16713569]; SSTR3 (IP) [PMID 16713569]; CHD3 (IP) [PMID 16713569]; S100A4 [PMID 19740107]; SULT1E1 (IP) [PMID 16169070, 16713569]; PPP1CC (Y2H) [PMID 17145710]; PPA1 (IP) [PMID 16713569]